Compound: [Pyruvate dehydrogenase (acetyl-transferring)] phosphate
KEGG compound C01293

[Properties]
Formula: C4H7N2O6PR2

[Reactions]
ATP + [Pyruvate dehydrogenase (acetyl-transferring)] <=> ADP + [Pyruvate dehydrogenase (acetyl-transferring)] phosphate (R03449, EC 2.7.11.2)
[Pyruvate dehydrogenase (acetyl-transferring)] phosphate + H2O <=> [Pyruvate dehydrogenase (acetyl-transferring)] + Orthophosphate (R03450, EC 3.1.3.43)

[Comment]
Generic compound in reaction hierarchy
Pyruvate dehydrogenase (ec 1.2.4.1) is inactivated by phosphorylation.
See

[Cross-references]
PubChem: 4512
